Pathway figure: Notch and APP signalling pathways
Paper: Notch Signalling in the Hippocampus of Patients With Motor Neuron Disease. Ulises Gómez-Pinedo, et al. Front Neurosci. 2019;13:302. PMC6460507, F5
Candidate Homo sapiens genes, from OCR of the figure and alias matching: APP, ADAM10, ADAM7, ADAM17

Caption: Diagram of the Notch and APP signalling pathways. The diagram shows the possible common mechanisms between both pathways in controls (A) and patients with ALS (B). (A) Healthy control. In the Notch signalling pathway, Notch1 activation requires direct contact between the membranes of 2 cells. Once the receptor is active, the protein undergoes two consecutive cleavages by α-secretases (ADAM10 and ADAM17), followed by transmembrane cleavage by γ-secretases. NICD is internalised into the nucleus, activating transcription factors and promoting mechanisms of cell plasticity, proliferation, and neurogenesis. The APP signalling pathway may follow two routes. The non-amyloidogenic (neuroprotective) APP pathway: after α-secretase–mediated cleavage, γ-secretases generate AICD and decrease APP levels. Cytosolic adaptor protein Fe65 binds to AICD; this complex translocates to the nucleus where it interacts activating signalling to promotes neurite growth and cell plasticity. The second pathway is the amyloidogenic APP pathway, where APP is processed by α-secretase and γ-secretase, forming Aβ. AICD is also generated, which may activate NICD expression via the lysosomal system or interact with Fe65. Both pathways converge in the activation of substrates by α-secretases. (B) A possible pathogenic mechanism in ALS is increased Notch1 expression due to poor processing of α-secretases, given the competition between the Notch and APP pathways. This results in poor NICD activation, leading to transcription block and the subsequent decrease in plasticity, proliferation, and neurogenesis. In the APP pathway, the competition for α-secretases (ADAM10, ADAM17) causes β-secretase activation, leading to the formation of Aβ oligomers; Aβ plaque formation in the intracellular space generates AICD, directly affecting Fe65 expression. AICD and Fe65 form a complex that translocates to the nucleus, where it may activate the apoptotic pathway. Increased AICD expression and low Fe65 activity may affect other lysosomal degradation pathways, increasing cytoplasmic TDP43 inclusions.
